L-leucine biosynthesis in Bordetella petrii (strain ATCC BAA-461 / DSM 12804 / CCUG 43448 / CIP 107267 / Se-1111R)

Class: Amino-acid biosynthesis

Sub-pathway: L-leucine from 3-methyl-2-oxobutanoate
Step 1 of 4: 2-isopropylmalate synthase, gene leuA (Bpet0083), UniProt A9HW07, EC 2.3.3.13
  3-methyl-2-oxobutanoate + acetyl-CoA + H2O = (2S)-2-isopropylmalate + CoA + H(+) [RHEA:21524]
  Cofactors: Mg(2+)
  Location: Cytoplasm
  Function: Catalyzes the condensation of the acetyl group of acetyl-CoA with 3-methyl-2-oxobutanoate (2-ketoisovalerate) to form 3-carboxy-3-hydroxy-4-methylpentanoate (2-isopropylmalate).
  Evidence for the pathway: by sequence model
